Reaction: Phosphatidylethanolamine (18:0/18:2(9Z,12Z)) + CoA = 1-octadecanoyl-sn-glycero-3-phosphoethanolamine + (9Z,12Z)-octadecadienoyl-CoA
Not balanced or not checked.
Compounds:
- Phosphatidylethanolamine (18:0/18:2(9Z,12Z)) (MNXM146443; biggM:pe1801829Z12Z)
- CoA (MNXM727276; chebi:57287), C21H32N7O16P3S, charge -4, SMILES CC(C)(COP(=O)([O-])OP(=O)([O-])OC[C@H]1O[C@@H](N2C=NC3=C2N=CN=C3N)[C@H](O)[C@@H]1OP(=O)([O-])[O-])[C@@H](O)C(=O)NCCC(=O)NCCS
- 1-octadecanoyl-sn-glycero-3-phosphoethanolamine (MNXM722840; chebi:75036), C23H48NO7P, charge 0, SMILES CCCCCCCCCCCCCCCCCC(=O)OC[C@@H](O)COP(=O)([O-])OCC[NH3+]
- (9Z,12Z)-octadecadienoyl-CoA (MNXM735506; chebi:57383), C39H62N7O17P3S, charge -4, SMILES CCCCC/C=C\C/C=C\CCCCCCCC(=O)SCCNC(=O)CCNC(=O)[C@H](O)C(C)(C)COP(=O)([O-])OP(=O)([O-])OC[C@H]1O[C@@H](N2C=NC3=C2N=CN=C3N)[C@H](O)[C@@H]1OP(=O)([O-])[O-]

The same reaction in each source database:
- BiGG: Coenzyme A + Phosphatidylethanolamine (18:0/18:2(9Z,12Z)) = Linoleic coenzyme A + 1-Acyl-sn-glycero-3-phosphoethanolamine (n-C18:0)

Names: 1-acylglycerophosphoethanolamine O-acyltransferase (18:0/18:2(9Z,12Z))

Source identifiers: BiGG 1AGPEAT1801829Z12Z
MetaNetX MNXR142613
